Kinetic measurements of one enzymatic reaction
Talaromyces stipitatus: feruloyl esterase (EC 3.1.1.73), faeC (Q70Y21). Source: Production and characterization of the Talaromyces stipitatus feruloyl esterase FAEC in Pichia pastoris: identification of the nucleophilic serine (PMID 12767807).
  - forward direction; rate law Michaelis-Menten; recombinant; pH 6, 37 °C; kcat 9.26 s^-1, kcat/Km(Methyl sinapate) 2.5e+04 M^-1 s^-1, concentration(Methyl sinapate) 2e-05 to 0.001 M, Km(Methyl sinapate) 0.00037 M

Reaction: H2O + Methyl sinapate <-> Methanol + Sinapate (SABIO-RK)